microRNA: hsa-miR-6735-3p
Species: Homo sapiens
Database: miRTarBase
Content: experimentally tested microRNA to target interactions; genes are those of the organism named

Weak evidence from HITS-CLIP, PMID 19536157 (5):
- TRIP11 (thyroid hormone receptor interactor 11)
- UBD (ubiquitin like modifier D)
- ZNF638 (zinc finger protein 638)
- CBY3 (chibby family member 3)
- LINC00598 (long independently transcribed non-coding RNA 598)

Weak evidence from HITS-CLIP, PMID 23313552 (4):
- SCAMP3 (secretory carrier membrane protein 3)
- AIFM2 (AIF family member 2, ferroptosis suppressor)
- RAB30 (RAB30, member RAS oncogene family)
- MRI1 (methylthioribose-1-phosphate isomerase 1)

Weak evidence from HITS-CLIP, PMID 23706177 (3):
AGXT2, CASP8, SNRPD1

Weak evidence from HITS-CLIP, PMID 23824327 (9):
- GNAL (G protein subunit alpha L)
- MTHFD2 (methylenetetrahydrofolate dehydrogenase (NADP+ dependent) 2, methenyltetrahydrofolate cyclohydrolase)
- PLIN3 (perilipin 3)
- DARS2 (aspartyl-tRNA synthetase 2, mitochondrial)
- GBX2 (gastrulation brain homeobox 2)
- PNRC1 (proline rich nuclear receptor coactivator 1)
- TRIM27 (tripartite motif containing 27)
- ORAI2 (ORAI calcium release-activated calcium modulator 2)
- FUT1 (fucosyltransferase 1 (H blood group))

Weak evidence from HITS-CLIP, PMID 27418678 (1):
RPRD2

Weak evidence from PAR-CLIP, PMID 20371350 (4):
ABT1 MRPL17 P2RX3 SHMT1

Weak evidence from PAR-CLIP, PMID 21572407 (1):
- FICD (FIC domain protein adenylyltransferase)

Weak evidence from PAR-CLIP, PMID 22012620 (3):
FOXK2, HSPA1A, SMOC1

Weak evidence from PAR-CLIP, PMID 23446348 (4):
- RBM4B (RNA binding motif protein 4B)
- VDR (vitamin D receptor)
- RAB11FIP4 (RAB11 family interacting protein 4)
- ZNF865 (zinc finger protein 865)

Weak evidence from PAR-CLIP, PMID 23592263 (7):
PHF13 TCF21 EFHD2 BRPF1 YRDC PPP6R1 C19orf53

Weak evidence from PAR-CLIP, PMID 24398324 (4):
- CCND1 (cyclin D1)
- SMAD7 (SMAD family member 7)
- TNRC6A (trinucleotide repeat containing adaptor 6A)
- GGA3 (golgi associated, gamma adaptin ear containing, ARF binding protein 3)

Weak evidence from PAR-CLIP, PMID 26701625 (3):
NTSR1, PPIB, ZNF175
